Organism: Homo sapiens
Source: DisGeNet, disease

Members (5):
- ACE, ADIPOQ, MMP3, MTHFR, TNF

Category: Coronary Restenosis